MNXR107044: diisopropyl-fluorophosphate fluorohydrolase

Reaction: fluoride (MNXM1092965) + 2 H(+) (MNXM1) + diisopropyl phosphate (MNXM4575) = diisopropyl fluorophosphate (MNXM4574) + H2O (WATER)
Mass and charge balanced.
Compounds:
- fluoride (MNXM1092965; chebi:17051), F, charge -1, SMILES [F-]
- H(+) (MNXM1; mnx:PROTON), H, charge 1, SMILES [H+]
- diisopropyl phosphate (MNXM4575; chebi:57896), C6H14O4P, charge -1, SMILES CC(C)OP(=O)([O-])OC(C)C
- diisopropyl fluorophosphate (MNXM4574; chebi:17941), C6H14FO3P, charge 0, SMILES CC(C)OP(=O)(F)OC(C)C
- H2O (WATER; mnx:WATER), H2O, charge 0, SMILES [H]O[H]
EC numbers: 3.1.8.1 (aryldialkylphosphatase); 3.1.8.2 (Transferred entry: 3.8.2.2); 3.8.2.2 (diisopropyl-fluorophosphatase); 3.8.2.a

The same reaction in each source database:
- KEGG R01533 (diisopropyl-fluorophosphate fluorohydrolase): Isoflurophate + H2O <=> Diisopropyl phosphate + Hydrofluoric acid
- MetaCyc DIISOPROPYL-FLUOROPHOSPHATASE-RXN: diisopropyl fluorophosphate + H2O => 2 H+ + diisopropyl phosphate + fluoride
- Rhea 24100: diisopropyl fluorophosphate + H2O = diisopropyl phosphate + fluoride + 2 H(+)
- SABIO-RK 1699: H2O + Diisopropyl fluorophosphate = F- + Diisopropyl phosphate
- ModelSEED rxn01118 (Diisopropyl-fluorophosphate fluorohydrolase; DFPase; OPA anhydrase; R01533; dialkylfluorophosphatase; diisopropyl phosphorofluoridate hydrolase; diisopropyl-fluorophosphatase; diisopropyl-fluorophosphate fluorohydrolase; diisopropylfluorophosphonate dehalogenase; diisopropylphosphofluoridase; isopropylphosphorofluoridase; organophosphate acid anhydrase; organophosphorus acid anhydrolase; somanase; tabunase): H2O + Isoflurophate = 2 H+ + F- + Diisopropyl phosphate
